Equation: 6-deoxy-6-sulfo-D-glucono-1,5-lactone + H2O = 6-deoxy-6-sulfo-D-gluconate + H(+)
Left side:
- 6-deoxy-6-sulfo-D-glucono-1,5-lactone [6-deoxy-6-sulfoglucono-1,5-lactone(1−)]: CHEBI:88091; formula C6H9O8S, charge -1; SMILES O=C1O[C@H](CS(=O)(=O)[O-])[C@@H](O)[C@H](O)[C@H]1O
- H2O [water]: CHEBI:15377; formula H2O, charge 0; SMILES O
Right side:
- 6-deoxy-6-sulfo-D-gluconate [6-deoxy-6-sulfo-D-gluconate(2−)]: CHEBI:88093; formula C6H10O9S, charge -2; SMILES O=C([O-])[C@H](O)[C@@H](O)[C@H](O)[C@H](O)CS(=O)(=O)[O-]
- H(+) [hydron]: CHEBI:15378; formula H, charge 1; SMILES [H+]
Reaction SMILES (left to right): O=C1O[C@H](CS(=O)(=O)[O-])[C@@H](O)[C@H](O)[C@H]1O.[H]O[H]>>O=C([O-])[C@H](O)[C@@H](O)[C@H](O)[C@H](O)CS(=O)(=O)[O-].[H+]
Status: approved, chemically balanced.

Enzymes curated in Swiss-Prot (1 proteins, 1 organisms):
- Pseudomonas putida (Arthrobacter siderocapsulatus): PpSQ1_00410 (P0DOV6; experimental; PMID:26195800)

Literature: PMID:26195800

Enzyme classification: EC 3.1.1.99, 6-deoxy-6-sulfogluconolactonase
Cross-references: MetaCyc RXN-17095; KEGG R11242
Rhea entry RHEA:47908.
